Molybdopterin biosynthesis in Rhodopseudomonas palustris (strain BisB5)

Class: Cofactor biosynthesis

Member: GTP 3',8-cyclase, gene moaA (RPD_2052), UniProt Q139F2, EC 4.1.99.22
  GTP + AH2 + S-adenosyl-L-methionine = (8S)-3',8-cyclo-7,8-dihydroguanosine 5'-triphosphate + 5'-deoxyadenosine + L-methionine + A + H(+) [RHEA:49576]
  Cofactors: [4Fe-4S] cluster
  Evidence for the pathway: by sequence model
